iSynCJ816: Photorespiration/Glyoxylate Degredation
Organism: Synechocystis sp. PCC 6803
1 reaction and 1 gene.
The model file names no subsystems; reactions are grouped by the subsystem or pathway that their identifiers have in BiGG, VMH, KEGG or MetaCyc, so a group may be only a fragment of its pathway.

- H+ + Oxalate → CO2 + Formate in the cytosol. Oxalate decarboxylase (EC 4.1.1.2), encoded by SGL_RS06890. Rhea 16512, 16509; KEGG R00522; MetaNetX MNXR102233.